An enzyme

Reaction:
- acetyl-CoA + formate = CoA + pyruvate

Reactions in KEGG:
- 2-Oxobutanoate + CoA <=> Propanoyl-CoA + Formate (R06987)
- Acetyl-CoA + Formate <=> CoA + Pyruvate (R00212)

Substrates:
- acetyl-CoA; formate

Products:
- CoA; pyruvate

Pathways:
- Pyruvate metabolism (map00620)
- Propanoate metabolism (map00640)
- Butanoate metabolism (map00650)
- Metabolic pathways (map01100)
- Microbial metabolism in diverse environments (map01120)

This enzyme is formate C-acetyltransferase.
EC 2.3.1.54
Class: Transferases > Acyltransferases > Transferring groups other than aminoacyl groups
Systematic name: acetyl-CoA:formate C-acetyltransferase
Also called: pyruvate formate-lyase; pyruvic formate-lyase; formate acetyltransferase

Orthologs:
- formate C-acetyltransferase (pflD, K00656): E. coli pflB, tdcE

History:
- EC 2.3.1.54 created 1976

References:
- Knappe J et al. Pyruvate formate-lyase of Escherichia coli: the acetyl-enzyme intermediate. Eur J Biochem 50:253-63 (1974) PMID:4615902
